Relations of Homo sapiens UDP-N-acetyl-alpha-D-glucosamine(2-) in Recon X, through Pathway Commons
These relations were computed from reaction records, so a cited paper may support only one of the underlying steps.

UDP-N-acetyl-alpha-D-glucosamine(2-) is produced from 2-acetamido-2-deoxy-D-glucopyranose 1-phosphate [PMID 9603950]; UDP-N-acetyl-D-galactosamine(2-); UTP(4-) [PMID 9603950, 11707391].
UDP-N-acetyl-alpha-D-glucosamine(2-) is used to produce 6-(N-acetyl-alpha-D-glucosaminyl)-1-phosphatidyl-1D-myo-inositol(1-) [PMID 7680492, 8193350, 8407896, 8806613, 8900170, 9325057 and 8 more]; N,N'-diacetylchitobiosyldiphosphodolichol; N-acetyl-D-glucosaminyldiphosphodolichol [PMID 9451016, 12872255, 22742743]; N-acetyl-beta-D-glucosaminyl-(1->3)-N-acetyl-D-galactosaminyl group [PMID 11821425]; N-acetyl-beta-D-glucosaminyl-(1->3)-beta-D-galactosyl-(1->4)-beta-D-glucosylceramide(d18:1(4E)) [PMID 11283017, 20547865]; N-acetyl-beta-D-glucosaminyl-1,6-(N-acetyl-beta-D-glucosaminyl-1,3)-N-acetyl-D-galactosaminyl group [PMID 9915862]; UDP(3-) [PMID 1329093, 1702225, 1827260, 3740419, 4337336, 5063602 and 87 more]; UDP-N-acetyl-D-galactosamine(2-); aldehydo-N-acetyl-D-mannosamine [PMID 3740419, 4337336, 5063602, 5417402, 7252518, 9305887 and 11 more]; alpha-D-Gal-(1->3)-beta-D-Gal-(1->4)-beta-D-GlcNAc-(1->3)-beta-D-Gal-(1->4)-beta-D-Glc-(1<->1')-Cer [PMID 12855703]; beta-D-galactosyl-1,3-(N-acetyl-beta-D-glucosaminyl-1,6)-N-acetyl-D-galactosaminyl group [PMID 9915862, 10753916]; uridine 5'-monophosphate(2-) [PMID 9451016, 12872255, 22742743].
UDP-N-acetyl-alpha-D-glucosamine(2-) reacts with 1-phosphatidyl-1D-myo-inositol(1-) [PMID 7680492, 8193350, 8407896, 8806613, 8900170, 9325057 and 8 more]; N-acetyl-D-glucosaminyldiphosphodolichol [PMID 16100110, 23404334]; N-acetyl-beta-D-glucosaminyl-(1->3)-N-acetyl-D-galactosaminyl group [PMID 9915862]; Tn antigen [PMID 9915862, 11821425]; beta-D-Galp-(1->3)-beta-D-GalpNAc-(1->3)-alpha-D-Galp-(1->4)-beta-D-Galp-(1->4)-beta-D-Glcp-(1<->1')-Cer; beta-D-galactosyl-(1->3)-N-acetyl-D-galactosaminyl group [PMID 9915862, 10430883, 10753916]; beta-D-galactosyl-(1->4)-N-acetyl-beta-D-glucosaminyl-(1->3)-beta-D-galactosyl-(1->4)-beta-D-glucosylceramide [PMID 12855703]; beta-D-galactosyl-1,3-(N-acetyl-beta-D-glucosaminyl-1,6)-N-acetyl-D-galactosaminyl group [PMID 10430883]; chondroitin sulfate E (GalNAc4,6diS-GlcA), precursor 3 [PMID 11514575, 11788602, 12163485, 12446672, 12512856, 12716890 and 2 more]; dolichyl phosphate(2-) [PMID 9451016, 12872255, 22492991, 22742743]; poly(N-acetyllactosamine) [PMID 8449405, 12855703, 15161861].